Pathway figure: Human rhinoviruse (HRV) replication and inflammatory response
Paper: Rhinovirus: A Narrative Review on Its Genetic Characteristics, Pediatric Clinical Presentations, and Pathogenesis. Etienne Bizot, et al. Front Pediatr. 2021;9:643219. PMC8019700, F2
Candidate Homo sapiens genes, from OCR of the figure and alias matching: ICAM1, CDHR3, LDLR, IL16, IL6

Caption: Human rhinoviruse (HRV) replication and inflammatory response. Depending on the serotype, HRVs use intercellular adhesion molecule 1 (ICAM-1), cadherin-related family 3 (CDHR3), or low-density lipoprotein receptor (LDL-R) for endocytosis. After binding, HRV upregulates ICAM-1 and other receptors expression (). A pH drop leads to viral uncoating after the loss of the capsid protein VP4 and externalization of hydrophobic N-terminal of VP1 (). In the endosome, viral RNAs are recognized by Toll-like receptor 3 (TLR3) and TLR7/8, while receptors are recycled to apical plasma membrane (). Nuclear factor (NF)-kappa B pathway and the pattern recognition receptors ([RIG-1] and [MDA-5]) in the intracellular compartment are activated, leading to the production of interleukin 8 (IL8), IL1b, IL6, IL12, and interferon (IFN) beta and gamma. The cascade leads in fine to the increased production of T cells and neutrophil cytokines.
